Adcy4 (MGI:MGI:99674)
Organism: Mus musculus
Type: Gene Ontology causal activity model

Annotated activities:
- Adcy4 has adenylate cyclase activity [author statement supported by traceable reference: PMID 7766992]
- Adcy4 acts causally upstream of or within cAMP biosynthetic process [author statement supported by traceable reference: PMID 7766992]
- Adcy4 acts causally upstream of or within adenylate cyclase-modulating G protein-coupled receptor signaling pathway [direct assay: PMID 9870949]
- Adcy4 acts causally upstream of or within activation of adenylate cyclase activity [author statement supported by traceable reference: PMID 7766992]
Other statements:
- Adcy4 (located in dendrite) [direct assay: PMID 9870949]
- Adcy4 (located in intracellular anatomical structure) [direct assay: PMID 9870949]
- Adcy4 (located in plasma membrane) [author statement supported by traceable reference: PMID 7766992]